# resorcinol,FADH2:oxygen oxidoreductase (4-hydroxylating)
KEGG reaction R11348

Equation
Resorcinol + FADH2 + Oxygen <=> Benzene-1,2,4-triol + FAD + H2O

Compounds
- H2O (C00001, H2O)
- Oxygen (C00007, O2)
- FAD (C00016, C27H33N9O15P2)
- FADH2 (C01352, C27H35N9O15P2)
- Resorcinol (C01751, C6H6O2)
- Benzene-1,2,4-triol (C02814, C6H6O3)

Substrate-product pairs
- Resorcinol / Benzene-1,2,4-triol (RC00046)

Pathways
- Benzoate degradation (map00362)
- Microbial metabolism in diverse environments (map01120)

Enzymes
- resorcinol 4-hydroxylase (FADH2) (EC 1.14.14.27)

Orthologs
- resorcinol 4-hydroxylase (FADH2) (graA, K20942)
- resorcinol 4-hydroxylase (FADH2) reductase component (graD, K29134)

Cross-references
- RHEA: 50231
